MNXR203630: reaction in the MetaNetX namespace

Reaction: 2 reduced [NADPH--hemoprotein reductase] (MNXM1090405) + 3-O-(beta-D-glucopyranosyl)-2alpha-hydroxyisomotiol (MNXM1412219) + 2 O2 (MNXM735438) = 2 oxidized [NADPH--hemoprotein reductase] (MNXM1090406) + 2-deacetylfuscoatroside (MNXM1412222) + 2 H2O (WATER)
Not balanced or not checked.
Compounds:
- reduced [NADPH--hemoprotein reductase] (MNXM1090405; rheaG:11964)
- 3-O-(beta-D-glucopyranosyl)-2alpha-hydroxyisomotiol (MNXM1412219; chebi:232475), C36H60O7, charge 0, SMILES CC(C)[C@H]1CC[C@@H]2[C@]1(C)CC[C@]1(C)C3=C(CC[C@@]21C)[C@@]1(C)C[C@@H](O)[C@H](O[C@@H]2O[C@H](CO)[C@@H](O)[C@H](O)[C@H]2O)C(C)(C)[C@@H]1CC3
- O2 (MNXM735438; chebi:15379), O2, charge 0, SMILES O=O
- oxidized [NADPH--hemoprotein reductase] (MNXM1090406; rheaG:11965)
- 2-deacetylfuscoatroside (MNXM1412222; chebi:232479), C36H59O9, charge -1, SMILES CC(C)[C@@H](C)[C@@]1(C)CC[C@]2(C)C3=C(CC[C@@]2(C)[C@@H]1C(=O)[O-])[C@@]1(C)C[C@@H](O)[C@H](O[C@@H]2O[C@H](CO)[C@@H](O)[C@H](O)[C@H]2O)C(C)(C)[C@@H]1CC3
- H2O (WATER; mnx:WATER), H2O, charge 0, SMILES [H]O[H]

The same reaction in each source database:
- Rhea 82751: 3-O-(beta-D-glucopyranosyl)-2alpha-hydroxyisomotiol + 2 reduced [NADPH--hemoprotein reductase] + 2 O2 = 2-deacetylfuscoatroside + 2 oxidized [NADPH--hemoprotein reductase] + 2 H2O + 3 H(+)
